bromoacetate
Mus musculus, Comparative Toxicogenomics Database, MeSH C016274

Bromoacetate results in increased acetylation of protein:
- Tuba4a (PMID 36174739)

Effects on cell and tissue processes:
- bromoacetate affects actin filament organization, in Oocytes (PMID 36174739)
- bromoacetate results in increased C-5 methylation of cytosine, in Oocytes (PMID 36174739)
- bromoacetate results in decreased cell population proliferation, in NIH 3T3 Cells (PMID 26327680)
- bromoacetate results in increased cellular response to DNA damage stimulus, in NIH 3T3 Cells (PMID 26327680)
- bromoacetate affects meiotic metaphase I plate congression, in Oocytes (PMID 36174739)
- bromoacetate affects meiotic spindle assembly, in Oocytes (PMID 36174739)
- bromoacetate results in increased negative regulation of histone H3-K9 trimethylation, in Oocytes (PMID 36174739)
- bromoacetate results in increased negative regulation of meiotic cell cycle process involved in oocyte maturation, in Oocytes (PMID 36174739)
- bromoacetate results in decreased polar body extrusion after meiotic divisions, in Oocytes (PMID 36174739)
- bromoacetate results in increased positive regulation of meiosis I spindle assembly checkpoint, in Oocytes (PMID 36174739)
